Organism: Mycobacterium tuberculosis (strain ATCC 25177 / H37Ra)

Sub-pathway: 2-hydroxy-3-oxobutyl phosphate from D-ribulose 5-phosphate
Step 1 of 1: Riboflavin biosynthesis protein RibBA, gene ribBA (MRA_1424), UniProt A5U2B7, EC 4.1.99.12, 3.5.4.25
  D-ribulose 5-phosphate = (2S)-2-hydroxy-3-oxobutyl phosphate + formate + H(+) [RHEA:18457]
  GTP + 4 H2O = 2,5-diamino-6-hydroxy-4-(5-phosphoribosylamino)-pyrimidine + formate + 2 phosphate + 3 H(+) [RHEA:23704]
  Cofactors: Mg(2+), Mn(2+), Zn(2+)
  Function: Catalyzes the conversion of D-ribulose 5-phosphate to formate and 3,4-dihydroxy-2-butanone 4-phosphate.
  Function: Catalyzes the conversion of GTP to 2,5-diamino-6-ribosylamino-4(3H)-pyrimidinone 5'-phosphate (DARP), formate and pyrophosphate.
  Evidence for the pathway: by sequence model

Sub-pathway: 5-amino-6-(D-ribitylamino)uracil from GTP
Step 1 of 4: Riboflavin biosynthesis protein RibBA, gene ribBA (MRA_1424), UniProt A5U2B7, EC 4.1.99.12, 3.5.4.25
  D-ribulose 5-phosphate = (2S)-2-hydroxy-3-oxobutyl phosphate + formate + H(+) [RHEA:18457]
  GTP + 4 H2O = 2,5-diamino-6-hydroxy-4-(5-phosphoribosylamino)-pyrimidine + formate + 2 phosphate + 3 H(+) [RHEA:23704]
  Cofactors: Mg(2+), Mn(2+), Zn(2+)
  Evidence for the pathway: by sequence model

Pathway: riboflavin biosynthesis (cofactor biosynthesis) in Mycobacterium tuberculosis (strain ATCC 25177 / H37Ra).
